Ursolic acid and SARS-CoV-2 infection: a new horizon and perspective
Ursolic acid and SARS-CoV-2 infection: a new horizon and perspective. Hayder M. Al-kuraishy, et al. Inflammopharmacology. 2022 Aug 3 ;30(5):1493-1501. PMC9362167, F4

The potential effects of ursolic acid on inflammatory signaling pathways in Covid-19. SARS-CoV-2 infection activates nod-like receptor pyrin 3 (NLRP3) inflammasome, mitogen-activated protein kinase (MAPK), signal transducer and activator of transcription 3(STAT3), phosphatidylinositol 3 kinase/Akt (PI3K/Akt), nuclear factor kappa B (NF-κB), advanced glycation end-products (AGEs) and its receptors (RAGE), high mobility group box protein 1(HMGB1) and mechanistic target of rapamycin (mTOR) pathway with inhibition of autophagy. ursolic acid inhibits these inflammatory signaling pathways and activates autophagy

Possible Homo sapiens genes, matched automatically to the figure's text: NLRP3, STAT3, MTOR
Possible Mus musculus genes, matched automatically to the figure's text: Nlrp3, Stat3, Mtor
